Pathway: chorismate biosynthesis
Organism: Escherichia coli (strain UTI89 / UPEC)

Class: Metabolic intermediate biosynthesis

Sub-pathway: chorismate from D-erythrose 4-phosphate and phosphoenolpyruvate
Step 2 of 7: 3-dehydroquinate synthase, gene aroB (UTI89_C3887), UniProt Q1R5P8, EC 4.2.3.4
  7-phospho-2-dehydro-3-deoxy-D-arabino-heptonate = 3-dehydroquinate + phosphate [RHEA:21968]
  Cofactors: Co(2+), Zn(2+), NAD(+)
  Location: Cytoplasm
  Evidence for the pathway: by sequence model
Step 3 of 7: 3-dehydroquinate dehydratase, gene aroD (UTI89_C1885), UniProt Q1RBA3, EC 4.2.1.10
  3-dehydroquinate = 3-dehydroshikimate + H2O [RHEA:21096]
  Function: Involved in the third step of the chorismate pathway, which leads to the biosynthesis of aromatic amino acids. Catalyzes the cis-dehydration of 3-dehydroquinate (DHQ) and introduces the first double bond of the aromatic ring to yield 3-dehydroshikimate.
  Evidence for the pathway: by sequence model
Step 4 of 7: Shikimate dehydrogenase (NADP(+)), gene aroE (UTI89_C3726), UniProt Q1R651, EC 1.1.1.25
  shikimate + NADP(+) = 3-dehydroshikimate + NADPH + H(+) [RHEA:17737]
  Function: Involved in the biosynthesis of the chorismate, which leads to the biosynthesis of aromatic amino acids. Catalyzes the reversible NADPH linked reduction of 3-dehydroshikimate (DHSA) to yield shikimate (SA).
  Evidence for the pathway: by sequence model
Step 4 of 7: Quinate/shikimate dehydrogenase, gene ydiB (UTI89_C1884), UniProt Q1RBA4, EC 1.1.1.282
  L-quinate + NAD(+) = 3-dehydroquinate + NADH + H(+) [RHEA:22364]
  L-quinate + NADP(+) = 3-dehydroquinate + NADPH + H(+) [RHEA:18425]
  shikimate + NADP(+) = 3-dehydroshikimate + NADPH + H(+) [RHEA:17737]
  shikimate + NAD(+) = 3-dehydroshikimate + NADH + H(+) [RHEA:17741]
  Evidence for the pathway: by sequence model
Step 5 of 7: Shikimate kinase 2, gene aroL (UTI89_C0407), UniProt Q1RFF6, EC 2.7.1.71
  shikimate + ATP = 3-phosphoshikimate + ADP + H(+) [RHEA:13121]
  Cofactors: Mg(2+)
  Location: Cytoplasm
  Evidence for the pathway: by sequence model
Step 6 of 7: 3-phosphoshikimate 1-carboxyvinyltransferase, gene aroA (UTI89_C0979), UniProt Q1RDV0, EC 2.5.1.19
  3-phosphoshikimate + phosphoenolpyruvate => 5-O-(1-carboxyvinyl)-3-phosphoshikimate + phosphate [RHEA:21256]
  Location: Cytoplasm
  Function: Catalyzes the transfer of the enolpyruvyl moiety of phosphoenolpyruvate (PEP) to the 5-hydroxyl of shikimate-3-phosphate (S3P) to produce enolpyruvyl shikimate-3-phosphate and inorganic phosphate.
  Evidence for the pathway: by sequence model
Step 7 of 7: Chorismate synthase, gene aroC (UTI89_C2614), UniProt Q1R983, EC 4.2.3.5
  5-O-(1-carboxyvinyl)-3-phosphoshikimate = chorismate + phosphate [RHEA:21020]
  Cofactors: FMNH2
  Evidence for the pathway: by sequence model
